Relations of Homo sapiens YWHAB in Comparative Toxicogenomics Database, through Pathway Commons
Pathway Commons computed the links between genes from records about chemicals. Many just mean that two genes share a chemical or a treatment in the cited papers.

YWHAB has its state changed by AQP7 [PMID 11972053, 32406909]; AQP9 [PMID 11972053, 19341753, 32406909]; AS3MT [PMID 28537708, 32406909]; ATOX1 [PMID 15359738, 32278528]; ATP7A [PMID 11350187, 14985339, 15359738, 15467011, 15923132, 21336677 and 5 more]; ATP7B [PMID 15359738, 16549536, 24368744, 24522273, 32278528]; CLDN3 [PMID 15359738, 23053666]; CLDN4 [PMID 15359738, 23053666]; CTSL [PMID 23968587, 32406909]; FLOT1 [PMID 22669515, 25895662]; FLOT2 [PMID 22669515, 25895662]; GSTO1 [PMID 16930657, 32406909]; MTHFR [PMID 15359738, 24583748]; OGA; PNP [PMID 12928150, 19248796, 32406909]; SCO1 [PMID 15359738, 21563821]; SCO2 [PMID 15359738, 21563821, 23345593]; SELENBP1 [PMID 15359738, 23720494]; SLC31A1 [PMID 15359738, 25594011, 32278528]; SLC31A2 [PMID 15359738, 24522273]; SLCO1B1 [PMID 16479312, 32406909]; SMIM1 [PMID 15359738, 23720494].
YWHAB is affected by 2,2',4,4'-Tetrabromodiphenyl ether [PMID 31675489]; 2-methylcholine [PMID 21179406]; 4,4'-sulfonyldiphenol [PMID 34186270]; Arsenic Trioxide [PMID 19364129, 25419056]; Copper; Glyphosate [PMID 31295307]; N-methyl-4-phenylpyridinium [PMID 12710931]; Resveratrol [PMID 19167446]; antimycin A [PMID 33512557]; aristolochic acid A [PMID 33212167]; arsenite(3-) [PMID 32406909]; asbestos [PMID 17297452]; atrazine [PMID 22378314]; azoxystrobin [PMID 33512557]; bisphenol A [PMID 37567409]; caffeine [PMID 35688186]; cannabidiol [PMID 30096889]; carbamazepine [PMID 24752500]; casticin [PMID 29098808]; cobalt dichloride [PMID 19320972]; copper(II) sulfate [PMID 19549813]; coumestrol [PMID 19167446]; crocidolite asbestos [PMID 29523930]; cyclosporin A [PMID 25562108]; deguelin [PMID 33512557].
YWHAB is affected by diclofenac [PMID 24752500]; diethylstilbestrol [PMID 15766595]; disodium selenite [PMID 18175754]; doxorubicin [PMID 29803840]; enzyme inhibitor [PMID 23301498]; fenpyroximate [PMID 33512557]; flucloxacillin; hydrogen peroxide [PMID 20044591]; ivermectin [PMID 32959892]; lead(0) [PMID 19921347]; melatonin [PMID 18078454]; menadione [PMID 20044591]; methylparaben [PMID 31745603]; phenethyl isothiocyanate; picoxystrobin [PMID 33512557]; piroxicam [PMID 21858171]; pyrimidifen [PMID 33512557]; rotenone [PMID 15280438, 24002177, 33512557]; sarin [PMID 19522546]; silicon dioxide [PMID 25895662]; sulforaphane; sunitinib [PMID 31533062]; tebufenpyrad [PMID 33512557]; temozolomide [PMID 31758290]; testosterone enanthate [PMID 17440010].
YWHAB is affected by triphenyltin analog [PMID 31634547]; triterpene [PMID 18422750]; uranium atom [PMID 15672453]; valproic acid [PMID 23179753, 25979313].
YWHAB is in a complex with BAD [PMID 17604717]; G3BP1 [PMID 17620012]; SNCA.